Threonine and Lysine Metabolism in Saccharomyces cerevisiae S288C
Subsystem of iMM904, a genome-scale metabolic model of Saccharomyces cerevisiae S288C. It holds 19 reactions and 12 genes.

1. L-allo-threonine dehydrogenase, EC 1.1.1.381
   L-Allo-threonine + Nicotinamide adenine dinucleotide phosphate ⇌ L-2-Amino-3-oxobutanoate + H+ + Nicotinamide adenine dinucleotide phosphate - reduced  (cytosol)
   Genes: ORA1 [YMR226C]

2. L-2-amino-3-oxobutanoate decarboxylation (spontaneous), EC 1.1.1.381
   L-2-Amino-3-oxobutanoate + H+ → Aminoacetone + CO2  (cytosol)

3. Glycine C-acetyltransferase, EC 2.3.1.29, 2.3.1.37
   L-2-Amino-3-oxobutanoate + Coenzyme A → Acetyl-CoA + Glycine  (cytosol)

4. 4-Hydroxy-L-threonine synthase, EC 4.2.3.1
   H2O + O-Phospho-4-hydroxy-L-threonine → 4-Hydroxy-L-threonine + Phosphate  (cytosol)
   Genes: THR4 [YCR053W]

5. 2 aminoadipate transaminase, EC 2.6.1.39
   2 Oxoadipate + L-Glutamate ⇌ L 2 Aminoadipate + 2-Oxoglutarate  (cytosol)

6. L aminoadipate semialdehyde dehydrogenase  NADPH, EC 1.2.1.95
   L 2 Aminoadipate + ATP + H+ + Nicotinamide adenine dinucleotide phosphate - reduced → L 2 Aminoadipate 6 semialdehyde + AMP + Nicotinamide adenine dinucleotide phosphate + Diphosphate  (cytosol)
   Genes: LYS2 [YBR115C] and LYS5 [YGL154C]

7. Saccharopine dehydrogenase  NADP  L glutamate forming, EC 1.5.1.9, 1.5.1.10
   L 2 Aminoadipate 6 semialdehyde + L-Glutamate + H+ + Nicotinamide adenine dinucleotide phosphate - reduced ⇌ H2O + Nicotinamide adenine dinucleotide phosphate + L Saccharopine  (cytosol)
   Genes: LYS9 [YNR050C]

8. Saccharopine dehydrogenase  NAD  L lysine forming, EC 1.5.1.7
   H2O + Nicotinamide adenine dinucleotide + L Saccharopine ⇌ 2-Oxoglutarate + H+ + L-Lysine + Nicotinamide adenine dinucleotide - reduced  (cytosol)
   Genes: LYS1 [YIR034C]

9. L aminoadipate semialdehyde dehydrogenase  NADH, EC 1.2.1.31
   L 2 Aminoadipate + ATP + H+ + Nicotinamide adenine dinucleotide - reduced → L 2 Aminoadipate 6 semialdehyde + AMP + Nicotinamide adenine dinucleotide + Diphosphate  (cytosol)
   Genes: LYS2 [YBR115C] and LYS5 [YGL154C]

10. 2 methylcitrate dehydratase  mitochondrial
   2 Hydroxybutane 1 2 4 tricarboxylate ⇌ But 1 ene 1 2 4 tricarboxylate + H2O  (mitochondria)

11. Homoacontinate hydratase  mitochondrial, EC 4.2.1.114, 4.2.1.36
   But 1 ene 1 2 4 tricarboxylate + H2O ⇌ Homoisocitrate  (mitochondria)
   Genes: LYS4 [YDR234W]

12. Homoisocitrate dehydrogenase, EC 1.1.1.87, 1.1.1.286, 1.1.1.155
   Homoisocitrate + Nicotinamide adenine dinucleotide ⇌ H+ + Nicotinamide adenine dinucleotide - reduced + Oxaloglutarate  (mitochondria)
   Genes: LYS12 [YIL094C]

13. Non enzymatic reaction, EC 1.1.1.87, 1.1.1.286
   H+ + Oxaloglutarate ⇌ 2 Oxoadipate + CO2  (mitochondria)

14. L-allo-Threonine Aldolase
   L-Allo-threonine → Acetaldehyde + Glycine  (cytosol)
   Genes: GLY1 [YEL046C]

15. L threonine deaminase  mitochondrial, EC 4.3.1.19
   L-Threonine → 2-Oxobutanoate + Ammonium  (mitochondria)
   Genes: ILV1 [YER086W]

16. 2 Oxobutanoate dehydrogenase
   2-Oxobutanoate + Coenzyme A + Nicotinamide adenine dinucleotide → CO2 + Nicotinamide adenine dinucleotide - reduced + Propanoyl-CoA  (mitochondria)

17. Threonine synthase, EC 4.2.3.1
   H2O + O-Phospho-L-homoserine → Phosphate + L-Threonine  (cytosol)
   Genes: THR4 [YCR053W]

18. Threonine aldolase, EC 4.1.2.5, 4.1.2.48
   L-Threonine → Acetaldehyde + Glycine  (cytosol)
   Genes: GLY1 [YEL046C]

19. L-threonine deaminase, EC 4.3.1.19
   L-Threonine → 2-Oxobutanoate + Ammonium  (cytosol)
   Genes: CHA1 [YCL064C] or SRY1 [YKL218C]